superpathway of hyoscyamine (atropine) and scopolamine biosynthesis (MetaCyc pathway; reactions matched in BKMS-react)

1. tropine + NADP+ = tropinone + NADPH + H+
   enzyme: tropinone reductase I (EC 1.1.1.206); tropinone reductase II (EC 1.1.1.236); methylecgonone reductase (EC 1.1.1.334)
   note: pseudotropine forming tropinone reductase; natural substrates
   ids: KEGG R02832,R06734; MetaCyc TROPINE-DEHYDROGENASE-RXN,TROPINONE-REDUCTASE-RXN; SABIO-RK 2698,2773; BRENDA BR33667,BR33679,BS230684,BS230695
2. tropine + (R)-3-(phenyl)lactate glucoside = littorine + D-glucopyranose
   enzyme: tropine acyltransferase (EC 2.3.1.185)
   note: natural substrates
   ids: MetaCyc RXN-8254
3. (6S)-6beta-hydroxyhyoscyamine + 2-oxoglutarate + O2 = scopolamine + succinate + CO2 + H2O
   enzyme: hyoscyamine (6S)-dioxygenase (EC 1.14.11.11); 6beta-hydroxyhyoscyamine epoxidase (EC 1.14.20.13)
   note: natural substrates
   ids: KEGG R03737; MetaCyc 6-BETA-HYDROXYHYOSCYAMINE-EPOXIDASE-RXN; SABIO-RK 3497; BRENDA BR40455
4. L-hyoscyamine + 2-oxoglutarate + O2 = (6S)-hydroxyhyoscyamine + succinate + CO2
   enzyme: hyoscyamine (6S)-dioxygenase (EC 1.14.11.11)
   note: natural substrates
   ids: KEGG R03812; MetaCyc HYOSCYAMINE-6-DIOXYGENASE-RXN; SABIO-RK 8992; BRENDA BR40457
5. littorine = (S)-atropine
   enzyme: no enzyme assigned
   note: natural substrates
   ids: MetaCyc RXN-8255
Gene names in square brackets are Swiss-Prot proteins with that EC number.